Gibberellin A24 + 2-Oxoglutarate + Oxygen <=> Gibberellin A36 + Succinate + CO2
KEGG reaction R06335

Equation
Gibberellin A24 + 2-Oxoglutarate + Oxygen <=> Gibberellin A36 + Succinate + CO2

Compounds
  Oxygen (C00007, O2)
  CO2 (C00011, CO2)
  2-Oxoglutarate (C00026, C5H6O5)
  Succinate (C00042, C4H6O4)
  Gibberellin A24 (C11861, C20H26O5)
  Gibberellin A36 (C11862, C20H26O6)

Substrate-product pairs
  Gibberellin A24 / Gibberellin A36 (RC01218)

Pathways
  Diterpenoid biosynthesis (map00904)
  Biosynthesis of secondary metabolites (map01110)

Comment
  GA 3-oxidase(2-oxoglutarate dependent dioxygenase),GA3ox
